Enzyme: Syk
Organism: Mus musculus
Source: iPTMnet
Note: the organism is that of the substrates

Substrates (phosphorylation sites) (2):
- Syk (spleen tyrosine kinase): Y519 (UniProt); PMID 11672534
- Cbl (Cbl proto-oncogene): Y737 (RLIMS-P); PMID 20851882
